Relations of Homo sapiens PPM1D in PhosphoSitePlus, through Pathway Commons

PPM1D has its phosphorylation controlled by HIPK2 [PMID 22424773, 22617229, 23186163, 23871434, 25850435, 27184836 and 1 more].